UDP-N,N'-diacetylbacillosamine biosynthesis (MetaCyc pathway; reactions matched in BKMS-react)

1. UDP-N-acetylbacillosamine + 2-oxoglutarate = UDP-2-acetamido-2,6-dideoxy-alpha-D-xylo-hex-4-ulose + L-glutamate
   enzyme: UDP-N-acetylbacillosamine transaminase (EC 2.6.1.34)
   note: natural substrates
   ids: KEGG R04529; MetaCyc RXN-12812; BRENDA BR47686
2. acetyl-CoA + UDP-4-amino-4,6-dideoxy-N-acetyl-alpha-D-glucosamine = CoA + UDP-N,N'-diacetylbacillosamine
   enzyme: UDP-N-acetylbacillosamine N-acetyltransferase (EC 2.3.1.203) [Bacillus subtilis subsp. subtilis str. 168 epsM]
   note: natural substrates
   ids: MetaCyc RXN-13253; BRENDA BR50176
3. UDP-N-acetyl-alpha-D-glucosamine = UDP-2-acetamido-2,6-dideoxy-alpha-D-xylo-hex-4-ulose + H2O
   enzyme: UDP-N-acetylglucosamine 4,6-dehydratase (configuration-retaining) (EC 4.2.1.135)
   note: natural substrates
   ids: MetaCyc RXN-13252; BRENDA BR50327
Gene names in square brackets are Swiss-Prot proteins with that EC number.